MCM5: innate immunity interactions
Curated in InnateDB. Organism: Homo sapiens.

Complex of 9 interactors (physical association). anti bait coimmunoprecipitation, epithelial cell, cervical cancer cell line, PMID 24299456